iIT341: dATP Biosynthesis
Organism: Helicobacter pylori 26695
2 reactions and 3 genes.

reaction | equation | compartment | EC | gene rule | PMID
RNDR1: Ribonucleoside-diphosphate reductase (ADP) | ADP + Reduced thioredoxin → DADP + H2O + Oxidized thioredoxin | cytosol | 1.17.4.1 | HP0680 and nrdF [HP0364] | -
NDPK8: Nucleoside-diphosphate kinase (ATP:dADP) | ATP + DADP ⇌ ADP + DATP | cytosol | 2.7.4.6 | ndk [HP0198] | -